Pathway figure: Diverse mechanisms for activation of Wnt signalling in the ovarian tumour microenvironment
Paper: Diverse mechanisms for activation of Wnt signalling in the ovarian tumour microenvironment. Maria V. Barbolina, et al. Biochem J. 2011 Jul 1;437(Pt 1):1-12. PMC3133882, F4
Text mining of the figure suggests these Homo sapiens genes: APC, LPA, GSK3B

Caption: In the absence of activating mutations in key components of the Wnt signalling pathway, microenvironmental factors may contribute to transcriptional activation of Wnt/β-catenin target genes. For example, interaction of LPA with LPAR or ET with ET receptors (ETR) have been shown to block the activity of GSK3β, thereby resulting in increased nuclear translocation of β-catenin and enhanced β-catenin-mediated transcriptional activity (left-hand panel). Lateral aggregation of collagen-binding β1 integrins leads to dissolution of adherens junctions and enhanced nuclear translocation of β-catenin. In addition, integrin aggregation enhances the expression of LRP-6 and Wnt-5a while down-regulating the Wnt pathway inhibitors DKK and CTGF. Mechanical compression, exerted on MCAs of metastasizing EOC cells in the form of increased intraperitoneal fluid pressure due to accumulated ascitic fluid, may also destabilize adherens junctions and promote nuclear translocation of β-catenin (right-hand panel).
